A KEGG module

[Reaction steps]
1. Octanoyl-[acp] => [Glycine cleavage system H]-N6-octanoyl-L-lysine. Octanoyl-[acp] + Glycine cleavage system H <=> [Glycine cleavage system H]-N6-octanoyl-L-lysine + Acyl-carrier protein (R12428, EC 2.3.1.181); catalysed by lipoyl(octanoyl) transferase (lipM, K23734), lipoyl(octanoyl) transferase 2 (LIPT2, LIP2, K23735). Genes: human LIPT2; budding yeast LIP2; Arabidopsis LIP2.
2. [Glycine cleavage system H]-N6-octanoyl-L-lysine => Dihydrolipoylprotein. [Glycine cleavage system H]-N6-octanoyl-L-lysine + [Fe-S] cluster scaffold protein carrying a [4Fe-4S]2+ cluster + 2 S-Adenosyl-L-methionine + 2 Reduced [2Fe-2S] ferredoxin + 8 H+ <=> Dihydrolipoylprotein + [Fe-S] cluster scaffold protein + 2 Hydrogen sulfide + 4 Fe2+ + 2 L-Methionine + 2 5'-Deoxyadenosine + 2 Oxidized [2Fe-2S] ferredoxin (R12424, EC 2.8.1.8); catalysed by lipoyl synthase (lipA, LIAS, K03644). Genes: human LIAS; budding yeast LIP5; Arabidopsis LIP1, AT5G08415; E. coli lipA.
3. Dihydrolipoylprotein => Enzyme N6-(dihydrolipoyl)lysine. Dihydrolipoylprotein + Lipoyl-carrier protein E2 <=> Glycine cleavage system H + Enzyme N6-(dihydrolipoyl)lysine (R12432, EC 2.3.1.204); catalysed by lipoyltransferase 1 (LIPT1, K10105), lipoyl-[GcvH]:protein N-lipoyltransferase (lipL, K16869). Genes: human LIPT1.

[Required orthologs, block by block]
1. lipoyl(octanoyl) transferase 2 (LIPT2, LIP2, K23735) or lipoyl(octanoyl) transferase (lipM, K23734)
2. lipoyl synthase (lipA, LIAS, K03644)
3. lipoyltransferase 1 (LIPT1, K10105) or lipoyl-[GcvH]:protein N-lipoyltransferase (lipL, K16869)

[Logical definition]
(K23735,K23734) K03644 (K10105,K16869)

[Organisms with the complete set]
- 1313 genomes: Animals 690, Bacteria 595, Other 28
- Including Homo sapiens (human), Mus musculus (house mouse), Drosophila melanogaster (fruit fly), Caenorhabditis elegans (nematode), Bacillus subtilis subsp. subtilis 168

The module described above: Lipoic acid biosynthesis, animals and bacteria, octanoyl-ACP => dihydrolipoyl-H => dihydrolipoyl-E2
KEGG module M00883
Class: Pathway modules > Metabolism of cofactors and vitamins > Cofactor and vitamin metabolism

[Pathways]
- Lipoic acid metabolism (map00785)
- Metabolic pathways (map01100)
- Biosynthesis of cofactors (map01240)

[References]
- Solmonson A and DeBerardinis RJ. Lipoic acid metabolism and mitochondrial redox regulation. J Biol Chem 293:7522-7530 (2018) doi:10.1074/jbc.TM117.000259
- Mayr JA et al. Lipoic acid biosynthesis defects. J Inherit Metab Dis 37:553-63 (2014) doi:10.1007/s10545-014-9705-8
- Christensen QH et al. A novel amidotransferase required for lipoic acid cofactor assembly in Bacillus subtilis. Mol Microbiol 80:350-63 (2011) doi:10.1111/j.1365-2958.2011.07598.x
